mir192 (ZFIN:ZDB-MIRNAG-041217-9)
Organism: Danio rerio
Type: Gene Ontology causal activity model

Annotated activities:
- mir192 acts causally upstream of or within miRNA-mediated post-transcriptional gene silencing [author statement without traceable support: PMID 12624257]
- mir192 has no recorded molecular function [no data found: GO_REF:0000015]
Other statements:
- mir192 has no recorded location [no data found: GO_REF:0000015]